Reaction catalysed:
- alpha-D-xylose 1-phosphate + UTP + H(+) = UDP-alpha-D-xylose + diphosphate
Rhea reactions: alpha-D-xylose 1-phosphate + UTP + H(+) = UDP-alpha-D-xylose + diphosphate (RHEA:18389)

This is EC 2.7.7.11, UTP--xylose-1-phosphate uridylyltransferase.
Other names: xylose-1-phosphate uridylyltransferase
Class: Transferases (EC 2.-.-.-) > Transferring phosphorus-containing groups (EC 2.7.-.-) > Nucleotidyltransferases (EC 2.7.7.-)
